ADP-mannose
KEGG compound C06192
Also called: APD-D-mannose

## Properties
  Formula: C16H25N5O15P2
  Exact mass: 589.0822
  Mol weight: 589.34

## Reactions
  ADP-mannose + H2O <=> AMP + D-Mannose 1-phosphate (R02677, EC 3.6.1.21)

## Pathways
  Fructose and mannose metabolism (map00051)

## Cross-references
  PubChem: 8442
  NIKKAJI: J811.607E
